EC 4.2.1.42: galactarate dehydratase (BRENDA)
Reaction: galactarate = (2R,3S)-2,3-dihydroxy-5-oxohexanedioate + H2O
Class: Lyases > Carbon-oxygen lyases > Hydro-lyases
Synonyms: Dehydratase, galactarate, Galactarate dehydrase, GalcD, GalrD, galactarate dehydratase, STM3697, galactarate dehydratase III, GalrD-III, m-galactarate dehydratase, A9CG74, L-talarate/galactarate dehydratase
BRENDA pathways: degradation of sugar acids
KEGG pathways: Ascorbate and aldarate metabolism
MetaCyc pathways: D-galactarate degradation I; D-galactarate degradation II

Hubbard, B.K.; Koch, M.; Palmer, D.R.J.; Babbitt, P.C.; Gerlt, J.A. Evolution of enzymatic activities in the enolase superfamily: characterization of the (D)-glucarate/galactarate catabolic pathway in Escherichia coli (1998), Biochemistry, 37, 14369-14375.
Organisms: Escherichia coli, Escherichia coli CR63MA
Natural substrates and products: D-Galactarate -> ? (enzyme of D-glucarate catabolism) [Escherichia coli, Escherichia coli CR63MA]
Substrates and products: D-Galactarate -> 5-Dehydro-4-deoxy-D-glucarate + H2O [Escherichia coli, Escherichia coli CR63MA]
KM: 0.8 mM for galactarate [Escherichia coli]
kcat: 22 s-1 for galactarate [Escherichia coli]

Blumenthal, H.J.; Jepson, T. Galactarate dehydrase (1966), Methods Enzymol., 9, 665-669.
Organisms: Escherichia coli, Escherichia coli CR63MA
Substrates and products: D-Galactarate -> 5-Dehydro-4-deoxy-D-glucarate + H2O [Escherichia coli, Escherichia coli CR63MA]
Metals and ions: no metal requirement [Escherichia coli]
Inhibitors (-): cacodylate [Escherichia coli]; citrate [Escherichia coli]; diphosphate [Escherichia coli]; KCN [Escherichia coli]; phosphate [Escherichia coli]
KM: 0.4 mM for galactarate [Escherichia coli]
Specific activity: 0.5 µmol/min/mg [Escherichia coli]
pH optimum: 8 [Escherichia coli]
pH range: 7-9 (low activity below pH 7.0 and above pH 9.0) [Escherichia coli]
Stability: galactarate stabilizes [Escherichia coli]

Yew, W.S.; Fedorov, A.A.; Fedorov, E.V.; Almo, S.C.; Gerlt, J.A. Evolution of enzymatic activities in the enolase superfamily: L-talarate/galactarate dehydratase from Salmonella typhimurium LT2 (2007), Biochemistry, 46, 9564-9577.
Organisms: Salmonella enterica subsp. enterica serovar Typhimurium, Salmonella enterica subsp. enterica serovar Typhimurium ATCC 700720, Salmonella enterica subsp. enterica serovar Typhimurium str. LT2
Protein: STM3697 (Q8ZL58) (bifunctional L-talarate/galactarate dehydratase, activites of EC 4.2.1.42 and EC 4.2.1.156) [Salmonella enterica subsp. enterica serovar Typhimurium, Salmonella enterica subsp. enterica serovar Typhimurium ATCC 700720]; STM3697 (Q8ZL58) [Salmonella enterica subsp. enterica serovar Typhimurium str. LT2]
Substrates and products: galactarate -> 5-dehydro-4-deoxy-D-glucarate + H2O (galactarate i.e. (2R,3S,4R,5S)-2,3,4,5-tetrahydroxyhexanedioate. The enzyme also catalyzes dehydration of L-talarate. The dehydration of L-talarate is accompanied by competing epimerization to galactarate. Little epimerization to L-talarate is observed in the dehydration of galactarate. On the basis of (1) structures of the wild type enzyme complexed with L-lyxarohydroxamate, an analogue of the enolate intermediate, and of the K197A mutant complexed with L-glucarate, a substrate for exchange of the R-proton, and (2) incorporation of solvent deuterium into galactarate in competition with dehydration, it is concluded that Lys197 functions as the galactarate-specific base and His328 functions as the L-talarate-specific base. The epimerization of L-talarate to galactarate that competes with dehydration can be rationalized by partitioning of the enolate intermediate between dehydration (departure of the 3-OH group catalyzed by the conjugate acid of His328) and epimerization (protonation on C2 by the conjugate acid of Lys197). Only galactarate and L-talarate are completely dehydrated by the enzyme. No other acid sugar results in detectable turnover) [Salmonella enterica subsp. enterica serovar Typhimurium str. LT2]; galactarate -> (2R,3S)-2,3-dihydroxy-5-oxohexanedioate + H2O [Salmonella enterica subsp. enterica serovar Typhimurium, Salmonella enterica subsp. enterica serovar Typhimurium ATCC 700720]
Metals and ions: Mg2+ (required) [Salmonella enterica subsp. enterica serovar Typhimurium str. LT2]; Mg2+ (required. Ligands are residues Asp226, Glu252, and Glu278) [Salmonella enterica subsp. enterica serovar Typhimurium]
KM: 0.33 mM for galactarate (pH 8.0, 25°C) [Salmonella enterica subsp. enterica serovar Typhimurium, Salmonella enterica subsp. enterica serovar Typhimurium str. LT2]
kcat: 3.6 s-1 for galactarate (pH 8.0, 25°C) [Salmonella enterica subsp. enterica serovar Typhimurium, Salmonella enterica subsp. enterica serovar Typhimurium str. LT2]
kcat/KM: 0.11 mM-1 s-1 for galactarate (pH 8.0, 25°C) [Salmonella enterica subsp. enterica serovar Typhimurium]; 11 mM-1 s-1 for galactarate (pH 8.0, 25°C) [Salmonella enterica subsp. enterica serovar Typhimurium str. LT2]
Function: physiological function (disruption of gene STM3697 diminishes, but does not eliminate, the ability of the organism to utilize galactarate as carbon source. Disruption eliminates the ability to grow on L-talarate) [Salmonella enterica subsp. enterica serovar Typhimurium]
Variants: H328A (inactive. Mutation totally eliminates both the dehydration and epimerization activities using both L-talarate and galactarate) [Salmonella enterica subsp. enterica serovar Typhimurium]; H328N (inactive. Mutation totally eliminates both the dehydration and epimerization activities using both L-talarate and galactarate) [Salmonella enterica subsp. enterica serovar Typhimurium]; K197A (inactive mutant enzyme, the structure of the K197A mutant enzyme complexed with Mg2+ and L-glucarate is determined by molecular replacement using the SeMet-substituted STM3697 structure as the search model) [Salmonella enterica subsp. enterica serovar Typhimurium str. LT2]; K197A (inactive. Mutation totally eliminates both the dehydration and epimerization activities using both L-talarate and galactarate) [Salmonella enterica subsp. enterica serovar Typhimurium]
pH optimum: 8 (assay at) [Salmonella enterica subsp. enterica serovar Typhimurium str. LT2]
Temperature optimum: 25 °C (assay at) [Salmonella enterica subsp. enterica serovar Typhimurium str. LT2]
Crystal structure: structures of the wild type enzyme complexed with L-lyxarohydroxamate, and of the K197A mutant complexed with L-glucarate. Residue Lys 197 functions as the galactarate-specific base and His 328 functions as the L-talarate-specific base [Salmonella enterica subsp. enterica serovar Typhimurium]; three different crystal forms are grown by hanging drop vapor diffusion at room temperature: (1) selenomethionine (SeMet)-substituted wild type enzyme, (2) wild-type enzyme complexed with Mg2+ and L-lyxarohydroxamate, and (3) the K197A mutant enzyme complexed with Mg2+ and L-glucarate [Salmonella enterica subsp. enterica serovar Typhimurium str. LT2]
Cloning: expression in Escherichia coli [Salmonella enterica subsp. enterica serovar Typhimurium, Salmonella enterica subsp. enterica serovar Typhimurium str. LT2]
Names used: STM3697 [Salmonella enterica subsp. enterica serovar Typhimurium, Salmonella enterica subsp. enterica serovar Typhimurium str. LT2]

Rakus, J.F.; Kalyanaraman, C.; Fedorov, A.A.; Fedorov, E.V.; Mills-Groninger, F.P.; Toro, R.; Bonanno, J.; Bain, K.; Sauder, J.M.; Burley, S.K.; Almo, S.C.; Jacobson, M.P.; Gerlt, J.A. Computation-facilitated assignment of the function in the enolase superfamily: a regiochemically distinct galactarate dehydratase from Oceanobacillus iheyensis (2009), Biochemistry, 48, 11546-11558.
Organisms: Oceanobacillus iheyensis
Substrates and products: galactarate -> 5-dehydro-4-deoxy D-glucarate + H2O
Metals and ions: Mg2+ (structure contains two Mg2+ ions located 10.4 A from one another, with one located in the canonical position in the (beta/alpha)7beta-barrel domain, the second is located in a site within the capping domain)
KM: 0.62 mM for galactarate (wild-type, in 50 mM Hepes, pH 8.0, 5 mM MgCl2); 2 mM for galactarate (mutant Y90F, in 50 mM Hepes, pH 8.0, 5 mM MgCl2); 4.4 mM for galactarate (mutant H45Q, in 50 mM Hepes, pH 8.0, 5 mM MgCl2)
kcat: 0.0013 s-1 for galactarate (mutant H45Q, in 50 mM Hepes, pH 8.0, 5 mM MgCl2); 0.0061 s-1 for galactarate (mutant Y90F, in 50 mM Hepes, pH 8.0, 5 mM MgCl2); 6.8 s-1 for galactarate (wild-type, in 50 mM Hepes, pH 8.0, 5 mM MgCl2)
kcat/KM: 0.00029 mM-1 s-1 for galactarate (mutant H45Q, in 50 mM Hepes, pH 8.0, 5 mM MgCl2); 0.00065 mM-1 s-1 for galactarate (mutant R162N, in 50 mM Hepes, pH 8.0, 5 mM MgCl2); 0.0031 mM-1 s-1 for galactarate (mutant Y90F, in 50 mM Hepes, pH 8.0, 5 mM MgCl2); 11 mM-1 s-1 for galactarate (wild-type, in 50 mM Hepes, pH 8.0, 5 mM MgCl2)
Variants: H45Q (has no detectable activity); R162N (retains a small amount of activity); Y164F (has no detectable activity); Y90F (is catalytically impaired. Structure of the mutant in complex with Mg2+ and galactarate has a well-defined C-terminal segment through residue 387, well-ordered electron density for galactarate, and Mg2+ ions in both metal sites for both protomers comprising the asymmetric unit)
Cloning: into a TOPO vector (pSGX3), and transformed into Escherichia coli TOP10 competent cells. Gene in the pSGX3 vector transformed into Escherichia coli strains XL1-Blue for transformation and BL21(DE3) for expression
Purification: by centrifugation, sonication, on Ni-NTA column and by gel filtration
Names used: galactarate dehydratase; GalrD

Groninger-Poe, F.P.; Bouvier, J.T.; Vetting, M.W.; Kalyanaraman, C.; Kumar, R.; Almo, S.C.; Jacobson, M.P.; Gerlt, J.A. Evolution of enzymatic activities in the enolase superfamily: galactarate dehydratase III from Agrobacterium tumefaciens C58 (2014), Biochemistry, 53, 4192-4203.
Organisms: Agrobacterium tumefaciens, Agrobacterium tumefaciens C58 / ATCC 33970
Natural substrates and products: meso-galactarate -> 2-dehydro-3-deoxy-D-glucarate + H2O [Agrobacterium tumefaciens, Agrobacterium tumefaciens C58 / ATCC 33970]
Substrates and products: D-galacturonate -> 3-deoxy-D-xylo-hexarate + 3-deoxy-D-lyxo-hexarate + H2O (low level activity) [Agrobacterium tumefaciens, Agrobacterium tumefaciens C58 / ATCC 33970]
Metals and ions: Mg2+ (required) [Agrobacterium tumefaciens]
KM: 0.08 mM for meso-galactarate (at pH 7.9 and 22°C) [Agrobacterium tumefaciens]
kcat: 0.12 s-1 for meso-galactarate (at pH 7.9 and 22°C) [Agrobacterium tumefaciens]
kcat/KM: 1.5 mM-1 s-1 for meso-galactarate (at pH 7.9 and 22°C) [Agrobacterium tumefaciens]
Crystal structure: sitting drop vapor diffusion method, using 2 M ammonium sulfate and 100 mM Bis-Tris-HCl (pH 5.5) [Agrobacterium tumefaciens]
Purification: ammonium sulfate precipitation, column chromatography, and gel filtration [Agrobacterium tumefaciens]
Names used: A9CG74 [Agrobacterium tumefaciens]; galactarate dehydratase III [Agrobacterium tumefaciens]; GalrD-III [Agrobacterium tumefaciens]; m-galactarate dehydratase [Agrobacterium tumefaciens]

Easton, N.M.; Aboushawareb, S.A.E.; Bearne, S.L. A continuous assay for L-talarate/galactarate dehydratase using circular dichroism (2018), Anal. Biochem., 544, 80-86 .
Organisms: Salmonella enterica subsp. enterica serovar Typhimurium, Salmonella enterica subsp. enterica serovar Typhimurium LT2 / SGSC1412 / ATCC 700720
Protein: STM3697 (Q8ZL58) [Salmonella enterica subsp. enterica serovar Typhimurium]
Substrates and products: galactarate -> (2R,3S)-2,3-dihydroxy-5-oxohexanedioate + H2O [Salmonella enterica subsp. enterica serovar Typhimurium, Salmonella enterica subsp. enterica serovar Typhimurium LT2 / SGSC1412 / ATCC 700720]; L-talarate -> 5-dehydro-4-deoxy-D-glucarate + H2O [Salmonella enterica subsp. enterica serovar Typhimurium, Salmonella enterica subsp. enterica serovar Typhimurium LT2 / SGSC1412 / ATCC 700720]; meso-galactarate -> 5-dehydro-4-deoxy-D-glucarate + H2O [Salmonella enterica subsp. enterica serovar Typhimurium, Salmonella enterica subsp. enterica serovar Typhimurium LT2 / SGSC1412 / ATCC 700720]
Inhibitors (-): Tartronate (competitive inhibitor) [Salmonella enterica subsp. enterica serovar Typhimurium]
Ki: 10.7 mM for Tartronate (pH 8.0, 25°C) [Salmonella enterica subsp. enterica serovar Typhimurium]; 10.7 mM for Tartronate (pH 8, 25°C) [Salmonella enterica subsp. enterica serovar Typhimurium]
KM: 0.38 mM for meso-galactarate (pH 8, 25°C) [Salmonella enterica subsp. enterica serovar Typhimurium]; 0.38 mM for galactarate (pH 8.0, 25°C, His6-tagged recombinant enzyme) [Salmonella enterica subsp. enterica serovar Typhimurium]
kcat: 4.8 s-1 for meso-galactarate (pH 8, 25°C) [Salmonella enterica subsp. enterica serovar Typhimurium]; 4.8 s-1 for galactarate (pH 8.0, 25°C, His6-tagged recombinant enzyme) [Salmonella enterica subsp. enterica serovar Typhimurium]
kcat/KM: 13 mM-1 s-1 for meso-galactarate (pH 8, 25°C) [Salmonella enterica subsp. enterica serovar Typhimurium]; 13 mM-1 s-1 for galactarate (pH 8.0, 25°C, His6-tagged recombinant enzyme) [Salmonella enterica subsp. enterica serovar Typhimurium]
pH optimum: 8 (assay at) [Salmonella enterica subsp. enterica serovar Typhimurium]
Temperature optimum: 25 °C (assay at) [Salmonella enterica subsp. enterica serovar Typhimurium]
Cloning: expression in Escherichia coli [Salmonella enterica subsp. enterica serovar Typhimurium]
Application: analysis (a continuous assay for L-talarate/galactarate dehydratase is develped using circular dichroism. The advantages that this assay method offers are that initial rate measurements may be obtained much more rapidly than is possible using fixed-time assays (e.g., semicarbazide derivatization or NMR methods) and it is much less complex than a coupled assay, which is often limited by the availability and specific properties of the coupling enzymes) [Salmonella enterica subsp. enterica serovar Typhimurium]; analysis (a convenient, direct continuous circular dichroism-based assay is developed for following the L-talarate/galactarate dehydratase-catalyzed conversion of meso-galactarate to 5-dehydro-4-deoxy-D-glucarate. The advantages that this assay method offers are that initial rate measurements may be obtained much more rapidly than is possible using fixed-time assays (e.g., semicarbazide derivatization or NMR methods) and it is much less complex than a coupled assay, which is often limited by the availability and specific properties of the coupling enzymes) [Salmonella enterica subsp. enterica serovar Typhimurium]
Names used: L-talarate/galactarate dehydratase [Salmonella enterica subsp. enterica serovar Typhimurium]